ago2 (ZFIN:ZDB-GENE-110606-6)
GO-CAM causal activity model. Organism: Danio rerio.

Annotated activities:
- ago2 has miRNA binding [direct assay: PMID 20448148]
- ago2 acts causally upstream of or within pre-miRNA processing [mutant phenotype: PMID 20448148]
- ago2 acts causally upstream of or within nucleate erythrocyte differentiation [mutant phenotype: PMID 20448148]
- ago2 acts causally upstream of or within miRNA processing [mutant phenotype: PMID 20448148]
- ago2 has pre-miRNA binding [direct assay: PMID 20448148]
- ago2 has protein binding; input eif1axb [physical interaction: PMID 26018492]
- ago2 has protein binding; input eif1axa [physical interaction: PMID 26018492]